Ortholog: inulin endo fructotransferase large subunit
KEGG ortholog K06036
EC: 4.2.2.30
